Diamines
Homo sapiens, Comparative Toxicogenomics Database, MeSH D003959

Effects on cell and tissue processes:
- [[Copper binds to Imines] which binds to Diamines] which results in increased negative regulation of mitotic cell cycle, in Melanocytes, Cell Line, Tumor (PMID 31401089)
- [[Copper binds to Imines] which binds to Diamines] which results in increased positive regulation of melanin biosynthetic process, in Melanocytes, Cell Line, Tumor (PMID 31401089)
- [[Copper binds to Imines] which binds to Diamines] which results in increased positive regulation of superoxide anion generation, in Melanocytes, Cell Line, Tumor (PMID 31401089)
